Curated chemical-gene interactions, Comparative Toxicogenomics Database
Organism: Mus musculus

Effects on cell and tissue processes:
- [Diquat affects heterocycle metabolic process] which results in decreased abundance of the compound, in Kidney (PMID 36851058)

Compound: 2-furoic acid (MeSH C060089)
